Reaction: 5-formyluracil,2-oxoglutarate:oxygen oxidoreductase
KEGG reaction R08611

[Equation]
Uracil 5-carbaldehyde + 2-Oxoglutarate + Oxygen <=> Uracil 5-carboxylate + Succinate + CO2

[Compounds]
* Oxygen (C00007, O2)
* CO2 (C00011, CO2)
* 2-Oxoglutarate (C00026, C5H6O5)
* Succinate (C00042, C4H6O4)
* Uracil 5-carboxylate (C03030, C5H4N2O4)
* Uracil 5-carbaldehyde (C17206, C5H4N2O3)

[Substrate-product pairs]
* Uracil 5-carboxylate / Uracil 5-carbaldehyde (RC00075)

[Enzymes]
* thymine dioxygenase (EC 1.14.11.6)
